A KEGG ortholog group

[Functional classification]
- KEGG Orthology (KO) > Brite Hierarchies > Protein families: metabolism > Polyketide biosynthesis proteins
- KEGG Orthology (KO) > Brite Hierarchies > Protein families: metabolism > Cytochrome P450
- Polyketide biosynthesis proteins > Polyketide tailoring proteins > Oxygenase
- Cytochrome P450 > Cytochrome P450, bacteria type > CYP107 family

Name of this ortholog: cytochrome P450 family 107 subfamily K polypeptide 1
KEGG ortholog K15468
Symbol: pksS, CYP107K1

[Genes in model organisms]
- Bacillus subtilis subsp. subtilis 168: pksS

[Cross-references]
- COG: COG2124

[References]
- Reddick JJ et al. PksS from Bacillus subtilis is a cytochrome P450 involved in bacillaene metabolism. Biochem Biophys Res Commun 358:363-7 (2007) doi:10.1016/j.bbrc.2007.04.151
- Furuya T et al. Characterization of orphan monooxygenases by rapid substrate screening using FT-ICR mass spectrometry. Chem Biol 15:563-72 (2008) doi:10.1016/j.chembiol.2008.05.013
